Pathway: 1,4-dihydroxy-2-naphthoate biosynthesis
Organism: Photobacterium profundum (strain SS9)

Class: Quinol/quinone metabolism

Sub-pathway: 1,4-dihydroxy-2-naphthoate from chorismate
Step 2 of 7: 2-succinyl-5-enolpyruvyl-6-hydroxy-3-cyclohexene-1-carboxylate synthase, gene menD (PBPRA2624), UniProt Q6LNX3, EC 2.2.1.9
  isochorismate + 2-oxoglutarate + H(+) = 5-enolpyruvoyl-6-hydroxy-2-succinyl-cyclohex-3-ene-1-carboxylate + CO2 [RHEA:25593]
  Cofactors: Mg(2+), Mn(2+), thiamine diphosphate
  Function: Catalyzes the thiamine diphosphate-dependent decarboxylation of 2-oxoglutarate and the subsequent addition of the resulting succinic semialdehyde-thiamine pyrophosphate anion to isochorismate to yield 2-succinyl-5-enolpyruvyl-6-hydroxy-3-cyclohexene-1-carboxylate (SEPHCHC).
  Evidence for the pathway: by sequence model
